Regulon: NrdR regulon
Species: Rhodopseudomonas palustris CGA009
Database: RegPrecise 3
Biological process: Deoxyribonucleotide biosynthesis
Effector: Deoxyribonucleotides
Regulator family: NrdR
Regulator locus tag: RPA2725
Regulog: NrdR - Rhizobiales
Regulator type: Transcription factor
Regulation mode: repressor
Size: 1 genes in 1 operons
Method: comparative genomics reconstruction; positions are relative to the first gene's start codon

Regulated operons:
Operon nrdJ
  Site: CCACCACATTTAGTAT at -409 (score 5.1)
  nrdJ (RPA2977): Ribonucleotide reductase of class II (coenzyme B12-dependent) (EC 1.17.4.1)
